slc2a2 (ZFIN:ZDB-GENE-030131-1213)
GO-CAM causal activity model. Organism: Danio rerio.

Annotated activities:
- slc2a2 has D-glucose transmembrane transporter activity [PMID 19776250]
- slc2a2 acts causally upstream of or within hexose transmembrane transport [PMID 19776250]
- slc2a2 acts causally upstream of or within brain development [PMID 25294126]
- slc2a2 acts causally upstream of or within liver development [PMID 23813869]
- slc2a2 acts causally upstream of or within D-glucose import across plasma membrane [PMID 25294126]
- slc2a2 acts causally upstream of or within D-glucose transmembrane transport [PMID 19776250]